Chondroitin Sulfates
Rattus norvegicus, Comparative Toxicogenomics Database, MeSH D002809

Chondroitin Sulfates analog binds to protein:
- Fgf16 (PMID 12221095)

Interactions in context:
- [icatibant binds to and results in decreased activity of BDKRB2 protein] which results in decreased susceptibility to Chondroitin Sulfates (PMID 21436127)
- Chondroitin Sulfates inhibits the reaction [Carbon Tetrachloride results in decreased activity of CAT protein] (PMID 12736501, 15089041)
- [Chondroitin Sulfates binds to Dermatan Sulfate] which binds to FGF16 protein (PMID 15385557)
- [Chondroitin Sulfates co-treated with Hyaluronic Acid] inhibits the reaction [Carbon Tetrachloride results in increased activity of MPO protein] (PMID 14697411)
- [Chondroitin Sulfates co-treated with Hyaluronic Acid] inhibits the reaction [Carbon Tetrachloride results in increased expression of TNF protein] (PMID 14697411)

Effects on cell and tissue processes:
- Chondroitin Sulfates affects the reaction [[LEPR protein affects the susceptibility to Glucosamine] which affects bone development], in Lung (PMID 33345901)
- Chondroitin Sulfates affects the reaction [[LEPR protein affects the susceptibility to Glucosamine] which affects inflammatory response], in Prostate (PMID 33345901)
